Lysine Metabolism in Escherichia coli 042
Subsystem of iEC042_1314, a genome-scale metabolic model of Escherichia coli 042. It holds 3 reactions and 3 genes.

1. Piperideine dehydrogenase (PPRDNDH), EC 1.5.1
   2 H2O + NAD+ + Piperideine -> 5-Aminopentanoate + H+ + NADH  (cytosol)
   Genes: garR
   MetaNetX MNXR103138

2. Glutarate-semialdehyde:NAD+ oxidoreductase (OXPTNDH), EC 1.2.1.20
   H2O + NAD+ + 5-Oxopentanoate <-> Glutarate + 2 H+ + NADH  (cytosol)
   Genes: gabD
   Rhea 12065, 12064; KEGG R02401; MetaNetX MNXR102248

3. Glutaryl-CoA synthetase (GLCOAS), EC 6.2.1.6
   ATP + CoA + Glutarate -> ADP + Glutaryl-CoA mitochondria + Phosphate  (cytosol)
   Genes: sucD
   Rhea 14172, 14169; KEGG R02402; MetaNetX MNXR100212

Genes: garR, gabD, sucD